Betovumeline (USAN/INN)
KEGG drug D13252

Properties
Formula: C8H11N3O
Exact mass: 165.0902
Mol weight: 165.19

Efficacy
Muscarinic acetylcholine receptor agonist

Targets
CHRM1
CHRM4

Pathways of the targets
Neuroactive ligand-receptor interaction (hsa04080)
Neuroactive ligand signaling (hsa04082)
Cholinergic synapse (hsa04725)

Class
Neuropsychiatric agent
DG01490  Muscarinic cholinergic receptor agonist

Classification
Drug groups > Neuropsychiatric agent > DG01490  Muscarinic cholinergic receptor agonist
Target-based classification of drugs > G Protein-coupled receptors > Rhodopsin family > Acetylcholine (muscarinic) > CHRM1
Target-based classification of drugs > G Protein-coupled receptors > Rhodopsin family > Acetylcholine (muscarinic) > CHRM4

Comment
Treatment of multiple diseases of the central nervous system, including Alzheimer's disease psychosis, schizophrenia, and dyskinesias.

Cross-references
CAS: 1314018-44-4
PubChem: 527701155
